MNXR122861: 3-oxo-cis-vaccenoyl-[acyl-carrier protein] reductase

Reaction: O-(S-3-oxo-(11Z)-octadecenoylpantetheine-4'-phosphoryl)-L-serine residue (MNXM10097) + H(+) (MNXM1) + NADPH (MNXM738702) = a (3R,11Z)-3-hydroxyoctadec-11-enoyl-[acp] (MNXM12841) + NADP(+) (MNXM5)
Mass and charge balanced.
EC numbers: 1.1.1.100 (3-oxoacyl-[acyl-carrier-protein] reductase)

The same reaction in each source database:
- MetaCyc RXN-9556 (3-oxo-cis-vaccenoyl-[acyl-carrier protein] reductase): a (3R,11Z)-3-hydroxyoctadec-11-enoyl-[acp] + NADP+ <= an (11Z)-3-oxooctadec-11-enoyl-[acp] + NADPH + H+
- ModelSEED rxn25661 (3-oxo-cis-vaccenoyl-[acyl-carrier protein] reductase; RXN-9556.c): NADP + R-3-hydroxy-cis-vaccenoyl-ACPs = NADPH + H+ + 3-oxo-cis-vaccenoyl-ACPs
- ModelSEED rxn37957 (3-oxo-cis-vaccenoyl-[acyl-carrier protein] reductase; RXN-9556.d): NADP + R-3-hydroxy-cis-vaccenoyl-ACPs = NADPH + H+ + 3-oxo-cis-vaccenoyl-ACPs
- ModelSEED rxn37960 (3-oxo-cis-vaccenoyl-[acyl-carrier protein] reductase; RXN-9556.m): NADP + R-3-hydroxy-cis-vaccenoyl-ACPs = NADPH + H+ + 3-oxo-cis-vaccenoyl-ACPs
- ModelSEED rxn37963 (3-oxo-cis-vaccenoyl-[acyl-carrier protein] reductase; RXN-9556.n): NADP + R-3-hydroxy-cis-vaccenoyl-ACPs = NADPH + H+ + 3-oxo-cis-vaccenoyl-ACPs
